Target: FCRL1
Organism: Homo sapiens
Identifier: Q96LA6
Protein name: Fc receptor-like protein 1

Regulation collected from pathway and interaction resources:
- EFNB2 (Ephrin-B2) acts on FCRL1 [Cellinker; PMID 32589946]
- FLT4 (Vascular endothelial growth factor receptor 3) acts on FCRL1 [Cellinker; PMID 32589946]
- LRFN3 (Leucine-rich repeat and fibronectin type-III domain-containing protein 3) acts on FCRL1 [Cellinker; PMID 32589946]
- LRIT1 (Leucine-rich repeat, immunoglobulin-like domain and transmembrane domain-containing protein 1) acts on FCRL1 [Cellinker; PMID 32589946]
- NETO2 (Neuropilin and tolloid-like protein 2) acts on FCRL1 [Cellinker; PMID 32589946]
- NT5E (5'-nucleotidase) acts on FCRL1 [Cellinker; PMID 32589946]
- TCTN3 (Tectonic-3) acts on FCRL1 [Cellinker; PMID 32589946]
- TNFSF9 (Tumor necrosis factor ligand superfamily member 9) acts on FCRL1 [Cellinker; PMID 32589946]
- E2F4 (Transcription factor E2F4) regulates transcription of FCRL1 [HTRIdb; PMID 17531812]
- STAT6 (Signal transducer and activator of transcription 6) regulates transcription of FCRL1 [PAZAR; PMID 21828071]
- TAL1 (T-cell acute lymphocytic leukemia protein 1) induces transcription of FCRL1 [HTRI, HTRIdb, DoRothEA confidence D; PMID 20028976]

Intercellular roles and location: adhesion, cell adhesion, cell surface, plasma membrane, plasma membrane transmembrane, receptor, transmembrane, transmembrane predicted